MED31 (mediator complex subunit 31)
Signalling relations curated in SPIKE. Organism: Homo sapiens.

- Interacts with: PAFAH1B3 (IP) [PMID 16169070]; NFATC2 (IP) [PMID 16169070]; TGIF1 (IP) [PMID 16169070]; DNM1 (IP) [PMID 16169070]; MED10 (Y2H) [PMID 17145710]; WDCP (Y2H) [PMID 16169070, 17145710]; EEF1G (IP) [PMID 16169070]; SAT1 (IP) [PMID 16169070]; CPE (IP) [PMID 16169070]; PQBP1 (IP) [PMID 16169070, 16713569]; SUPT5H (Y2H) [PMID 16169070, 17145710]; TAP2 (Y2H) [PMID 16169070]; DLEU1 (IP) [PMID 16169070]; GADD45G (IP) [PMID 15383276, 16713569]; TLE5 (IP) [PMID 16169070, 16713569]; SELENBP1 (IP) [PMID 16169070]; LYPLA2 (IP) [PMID 16169070]; HSPB3 (IP) [PMID 16169070]; HTT (IP) [PMID 15383276, 16713569]; HMOX2 (IP) [PMID 16169070]; SMPD3 (Y2H) [PMID 17145710]; MAFG (IP) [PMID 16169070]; TINAGL1 (Y2H) [PMID 17145710]; EGR2 (IP) [PMID 16169070]; MOB4 (IP) [PMID 16169070]
- Interacts with: ERH (IP) [PMID 16169070]; ZBTB45 (IP) [PMID 16169070]; HSPB1 (IP) [PMID 16169070]; CCT7 (IP) [PMID 16169070]; MED14 (Y2H) [PMID 17145710]; RPA2 (IP) [PMID 16169070]; CCHCR1 (Y2H) [PMID 16169070]; PSMD11 (IP) [PMID 16169070]; MED29 (Y2H) [PMID 17145710]; RFC5 (IP) [PMID 16169070]; MED26 (Y2H) [PMID 17145710]; EPN1 (IP) [PMID 16169070]; LAMA4 (IP) [PMID 16169070]; SERPINB9 (IP) [PMID 16169070]; HSPB2 (Y2H) [PMID 16169070]; PRMT1 (Y2H) [PMID 17145710]; AGR2 (IP) [PMID 16169070, 16713569]; RBM23 (IP) [PMID 16169070]; ASCC2 (IP) [PMID 16169070]; HGH1 (Y2H) [PMID 17145710]; MED19 (Y2H) [PMID 17145710]; ORAI2 (IP) [PMID 16169070]; GSTM4 (IP) [PMID 16169070]; PMF1 (IP) [PMID 16169070]; CDK19 (Y2H) [PMID 17145710]
- Interacts with: MED9 (Y2H) [PMID 17145710]; CACNB4 (IP) [PMID 16169070]; UBE2B (IP) [PMID 16169070]; HNRNPUL1 (IP) [PMID 16169070]; PFDN1 (IP) [PMID 16169070]